Pathway: lipoprotein biosynthesis (diacylglyceryl transfer)
Organism: Pasteurella multocida (strain Pm70)

Class: Protein modification

Member: Phosphatidylglycerol--prolipoprotein diacylglyceryl transferase, gene lgt (PM0080), UniProt Q9CPG2, EC 2.5.1.145
  L-cysteinyl-[prolipoprotein] + a 1,2-diacyl-sn-glycero-3-phospho-(1'-sn-glycerol) = an S-1,2-diacyl-sn-glyceryl-L-cysteinyl-[prolipoprotein] + sn-glycerol 1-phosphate + H(+) [RHEA:56712]
  Location: Cell inner membrane; Multi-pass membrane protein
  Evidence for the pathway: by sequence model
